Pathway figure: Simplified network diagram showing the involvement of JNK and p38 in the system
Paper: A Computer Simulation Approach to Assessing Therapeutic Intervention Points for the Prevention of Cytokine-Induced Cartilage Breakdown. CJ Proctor, et al. Arthritis Rheumatol. 2014 Apr;66(4):979-989. PMC4033570, F5
Automatic matches of the figure's words to Homo sapiens gene names (unchecked): TRAF6, OSM, JAK1, STAT3

Caption: Simplified network diagram showing the involvement of JNK and p38 in the system. Interleukin-1 (IL-1) activates tumor necrosis factor receptor–associated factor 6 (TRAF6), which phosphorylates both p38 and JNK. JNK phosphorylates c-Jun, and p38 phosphorylates c-Fos, which has been up-regulated via the oncostatin M (OSM)/JAK-1/STAT-3 signaling pathway. Phosphorylated c-Fos binds to phosphorylated c-Jun to form the activator protein 1 (AP-1) complex. See Supplementary Figures 1 and 2 for diagrams showing all of the reactions (available on the Arthritis & Rheumatology web site at http://onlinelibrary.wiley.com/doi/10.1002/art.38297/abstract).
